N-(5'-phospho-D-ribosylformimino)-5-amino-1- (5''-phospho-D-ribosyl)-4-imidazolecarboxamide ketol-isomerase
KEGG reaction R04640
Also called: 1-(5-phospho-beta-D-ribosyl)-5-[(5-phospho-beta-D-ribosylamino)methylideneamino]imidazole-4-carboxamide aldose-ketose-isomerase

[Equation]
5-(5-Phospho-D-ribosylaminoformimino)-1-(5-phosphoribosyl)-imidazole-4-carboxamide <=> N-(5'-Phospho-D-1'-ribulosylformimino)-5-amino-1-(5''-phospho-D-ribosyl)-4-imidazolecarboxamide

[Compounds]
  5-(5-Phospho-D-ribosylaminoformimino)-1-(5-phosphoribosyl)-imidazole-4-carboxamide (C04896, C15H25N5O15P2)
  N-(5'-Phospho-D-1'-ribulosylformimino)-5-amino-1-(5''-phospho-D-ribosyl)-4-imidazolecarboxamide (C04916, C15H25N5O15P2)

[Substrate-product pairs]
  5-(5-Phospho-D-ribosylaminoformimino)-1-(5-phosphoribosyl)-imidazole-4-carboxamide / N-(5'-Phospho-D-1'-ribulosylformimino)-5-amino-1-(5''-phospho-D-ribosyl)-4-imidazolecarboxamide (RC00945)

[Pathways]
  Histidine metabolism (map00340)
  Metabolic pathways (map01100)
  Biosynthesis of secondary metabolites (map01110)
  Biosynthesis of amino acids (map01230)

[Modules]
  Histidine biosynthesis, PRPP => histidine (M00026)

[Enzymes]
  1-(5-phosphoribosyl)-5-[(5-phosphoribosylamino)methylideneamino]imidazole-4-carboxamide isomerase (EC 5.3.1.16)

[Orthologs]
  phosphoribosylformimino-5-aminoimidazole carboxamide ribotide isomerase (hisA, K01814): budding yeast HIS6; Arabidopsis APG10; E. coli hisA
  phosphoribosyl isomerase A (priA, K24017)

[Cross-references]
  RHEA: 15472
